L-leucine biosynthesis in Burkholderia thailandensis (strain ATCC 700388 / DSM 13276 / CCUG 48851 / CIP 106301 / E264)

Class: Amino-acid biosynthesis

Sub-pathway: L-leucine from 3-methyl-2-oxobutanoate
Step 2 of 4: 3-isopropylmalate dehydratase large subunit, gene leuC (BTH_II0672), UniProt Q2T7H8, EC 4.2.1.33
  (2R,3S)-3-isopropylmalate = (2S)-2-isopropylmalate [RHEA:32287]
  Cofactors: [4Fe-4S] cluster
  Evidence for the pathway: by sequence model
Step 2 of 4: 3-isopropylmalate dehydratase small subunit, gene leuD (BTH_II0673), UniProt Q2T7H7, EC 4.2.1.33
  (2R,3S)-3-isopropylmalate = (2S)-2-isopropylmalate [RHEA:32287]
  Function: Catalyzes the isomerization between 2-isopropylmalate and 3-isopropylmalate, via the formation of 2-isopropylmaleate.
  Evidence for the pathway: by sequence model
Step 3 of 4: 3-isopropylmalate dehydrogenase, gene leuB (BTH_II0674), UniProt Q2T7H6, EC 1.1.1.85
  (2R,3S)-3-isopropylmalate + NAD(+) = 4-methyl-2-oxopentanoate + CO2 + NADH [RHEA:32271]
  Cofactors: Mg(2+), Mn(2+)
  Location: Cytoplasm
  Function: Catalyzes the oxidation of 3-carboxy-2-hydroxy-4-methylpentanoate (3-isopropylmalate) to 3-carboxy-4-methyl-2-oxopentanoate. The product decarboxylates to 4-methyl-2 oxopentanoate.
  Evidence for the pathway: by sequence model
